Curated chemical-gene interactions, Comparative Toxicogenomics Database
Organism: Homo sapiens

The compound results in increased hydrolysis of protein:
- NPY, PDYN, PYY (PMID 25239630)

The compound results in increased expression of protein:
- APAF1, BAX (PMID 19913524)

The compound results in increased activity of protein:
- CASP3, CASP9 (PMID 19913524)

The compound results in decreased activity of protein:
- CAT (PMID 21945044)
- KCNA3 (PMID 17638537)

The compound results in decreased expression of protein:
- BCL2 (PMID 19913524)

The compound results in increased expression of:
- CASP3 (PMID 19913524)

The compound affects the localization of protein:
- CYCS (PMID 19913524)

The compound results in increased cleavage of protein:
- PARP1 (PMID 19913524)

Interactions in context:
- the compound results in increased susceptibility to [KNK 437 results in increased expression of APAF1 protein] (PMID 19913524)
- the compound results in increased susceptibility to [tanespimycin results in increased expression of APAF1 protein] (PMID 19913524)
- the compound results in increased susceptibility to [KNK 437 results in increased activity of CASP3 protein] (PMID 19913524)
- the compound results in increased susceptibility to [tanespimycin results in increased activity of CASP3 protein] (PMID 19913524)
- Tetraethylammonium inhibits the reaction [the compound binds to KCNA1 protein] (PMID 25792741)
- Antivenins inhibits the reaction [the compound results in increased hydrolysis of NPY protein] (PMID 25239630)

Compound: Scorpion Venoms (MeSH D012604)
